Mechanistic regulation of epithelial-to-mesenchymal transition through RAS signaling pathway and therapeutic implications in human cancer.
Mechanistic regulation of epithelial-to-mesenchymal transition through RAS signaling pathway and therapeutic implications in human cancer. Kiran Tripathi, et al. J Cell Commun Signal. 2018 Sep;12(3):513-527. PMC6039341, Fig. 4

ERK/FRA1/EMT-ATFs pathway: Molecular mechanism of oncogenic RAS induced activation of ERK, transcription, phosphorylation and activation of FRA1 and increased expression of EMT-ATFs (ZEB and TWIST proteins) for promoting EMT, cell invasion and migration. EMT: Epithelial mesenchymal transition; EMT-ATFs: EMT-activating transcription factors; ERK: extracellular signal regulated kinase; FRA1: FOS related antigen1
